Succinate dehydrogenase inactivation leads to cancer through hypoxic-like mechanisms
Adverse outcome pathway 546, AOP-Wiki. Short name: SDH inhibition, prolyl hydroxylase inhibition, pseudohypoxia

Abstract:
Succinate dehydrogenase (SDH) is a key enzymatic complex involved in two interconnected metabolic processes for energy production: the transfer of electrons in the mitochondrial respiratory chain and the oxidation of succinate to fumarate in the Krebs cycle. In humans, inherited SDH deficiencies may cause major pathologies including cancers. The cellular and molecular mechanisms related to genetic SDH inactivation have been well described in neuroendocrine tumors, in which it induces an oxidative stress, a pseudohypoxic phenotype, a metabolic, epigenetic and transcriptomic remodeling, and alterations in the migration and invasion capacities of cancer cells, in connection with the accumulation of succinate, an oncometabolite, substrate of the SDH. SDH complex is the molecular target of Succinate Dehydrogenase Inhibitors (SDHi), a family of pesticides widely used to limit the proliferation of pathogenic fungi. This AOP aims to describe the relationship between SDH inactivation and cancer development.

Events in order:
1. Molecular initiating event: Succinate dehydrogenase, inhibited [molecular level]
2. Key event: Succinate Accumulation [cellular level]
3. Key event: Inhibition, Prolyl hydroxylases [cellular level]
4. Key event: N/A, hypoxia [tissue level]
5. Adverse outcome: Increase, Cancer [tissue level]

Causal links:
- Succinate dehydrogenase, inhibited leads to Succinate Accumulation (adjacent, evidence high, quantitative understanding high)
- Succinate Accumulation leads to Inhibition, Prolyl hydroxylases (adjacent, evidence high, quantitative understanding high)
- Inhibition, Prolyl hydroxylases leads to N/A, hypoxia (adjacent, evidence high, quantitative understanding high)
- N/A, hypoxia leads to Increase, Cancer (adjacent, evidence high, quantitative understanding high)

Prototypical stressors: Boscalid (CAS 188425-85-6); Bixafen (CAS 581809-46-3); Sedaxane (CAS 874967-67-6)

Taxa (evidence): human and other cells in culture (high)
Life stages: Adult (high)
Sex: Unspecific (moderate)

Background:
Succinate dehydrogenase (SDH) is a key enzyme of mitochondria, organelles that play a crucial role in the production of energy, the metabolic and calcium homeostasis, the control of apoptosis, and the production of reactive oxygen species. SDH is involved in two interconnected metabolic processes for energy production: 1) cellular respiration, where it allows the transfer of electrons to ubiquinone as complex II of the mitochondrial respiratory chain, and 2) the Krebs cycle, where it catalyzes the oxidation of succinate to fumarate.
Numerous studies show that a complete inactivation of SDH caused by a first constitutional mutation associated with a second somatic mutation, leads to cancerous pathologies in young adults, including particularly aggressive forms of cancer such as paragangliomas (neuroendocrine tumors of the head and neck, thorax, abdomen and pelvis), pheochromocytomas (tumors of the adrenal medulla), renal cancers and gastrointestinal stromal tumors. The cellular and molecular mechanisms related to the genetic inactivation of SDH have been well described in neuroendocrine tumors, where it induces an oxidative stress, a pseudohypoxia phenotype, a metabolic, epigenetic and transcriptional remodeling, and alterations in tumor cell migration and invasion capacities, in connection with the accumulation of succinate, the substrate of SDH.
The succinate dehydrogenase inhibitors (SDHi) are fungicides used to control the proliferation of pathogenic fungi in cereal, fruit and vegetable crops, with a mode of action based on blocking the activity of SDH. The analysis of literature data shows that the impact of SDHi on health remains largely unexplored to date, despite a growing number of studies reporting toxic effects in non-target organisms. This is supported by our recent work highlighting 1) the high degree of conservation of the SDH catalytic site (i.e. the SDHi binding site) during the evolution and 2) the ability of SDHi to inhibit SDH in the mitochondria of non-target species, including humans (PMID: 31697708). These observations show that SDHi are not specific to fungal SDH and that their use may present a risk to human health, particularly in the context of chronic exposure through the diet. Moreover, the analysis of regulatory assessment reports shows that most SDHi induce tumors in animals without evidence of genotoxicity. Thus, for these substances, the mechanisms of carcinogenicity are, to date, not clearly established.
Our hypothesis is that, if SDHi fungicides are able to alter SDH activity in humans, the consequences of SDHi exposure on cellular and mitochondrial functions may resemble those observed in SDH-mutated tumors and SDH-deficient cells. We assume that the development of an AOP deciphering the different steps leading to cancer following a genetically-SDH inactivation could help to propose the exploration of relevant key events and adverse effects upon chronic exposure to SDHi fungicides.

Development strategy:
The development strategy for this AOP is based on the current knowledge on molecular and cellular events triggered by a genetic inactivation of SDH, and on the hypothesis that a chemical SDH inactivation may lead to similar events.
This AOP will be part of the development of an AON with AOP 534 and AOP 474.

Regulatory relevance (Increase, Cancer):
Cancer is a critical endpoint in human health risk assessment. It is embedded in regulatory frameworks for human health protection in many countries (see OSHA 2023 for examples of US regulations and European Parliament 2022 for examples of regulations in Europe).

Known modulating factors:
Modulating Factor (MF) | Influence or Outcome | KER(s) involved
| |